A flow chart depicting how 14-3-3σ induces cell cycle arrest at G2/M, which may not rely on p21waf1/cip1 and p53-dependent pathway in CRC cell models following satraplatin treatment
Platinum-(IV)-derivative satraplatin induced G2/M cell cycle perturbation via p53-p21waf1/cip1-independent pathway in human colorectal cancer cells. Murugan Kalimutho, et al. Acta Pharmacol Sin. 2011 Nov;32(11):1387-1396. PMC4002728, F8

A flow chart depicting how 14-3-3σ induces cell cycle arrest at G2/M, which may not rely on p21waf1/cip1 and p53-dependent pathway in CRC cell models following satraplatin treatment. (A) Upon DNA damage caused by satraplatin treatment, we assumed that the ATM and ATR genes are activated, which induces the downstream signaling of cell cycle and cell death modulators. This results in p53 accumulation, which induces the expression of its primary cell cycle modulator, p21waf1/cip1, an inhibitor of Cdks, and its activation sequesters cyclin B1/cdc2 complexes, which can lead to an accumulation of cells at the G2/M transition. Alternatively, p53 could also be activated through 14-3-3σ (a conserved phosphoserine binding protein) to induce an accumulation of cells at G2/M by sequestering the cyclin B1/cdc2 complexes. (B) In cells that lack p53 or contain mutant p53, we observed that there was also a G2/M perturbation that was independent of p21waf1/cip1 activation because we first identified impaired S phase entry and then identified arrest at G2/M. (C) These cells might also activate 14-3-3σ independently of p53 action because p53mut and p53null cells demonstrated an elevated expression of 14-3-3σ and subsequently arrested at G2/M. (D) Loss of clonogenicity patterns were observed following satraplatin induced DNA damage, which led to cell mortality.
